# Ascl1 (achaete-scute family bHLH transcription factor 1)

Organism: Mus musculus
Source: PhosphoSitePlus regulatory sites

Modified sites with a known effect (1):
- S150 phosphorylation: GAANKKMsKVETLRS | domain HLH | function: protein stabilization; molecular association, regulation | process: transcription, inhibited | protein binding: E2A iso2 (induced) | PMID 15318167

Protein type: DNA-binding; Transcription factor
UniProt: Q02067
